Subunit: PNLIPRP2
Organism: Homo sapiens

Complexes listed under this subunit:
1. PNLIPRP2 x2 [PDB; PDB:2pvs, PDB:2oxe]